MNXR206146: reaction in the MetaNetX namespace

Reaction: Nervonyl carnitine (MNXM1560687) [side 1] = Nervonyl carnitine (MNXM1560687) [side 2]
Mass and charge balanced. Transport between compartments.
Compounds:
- Nervonyl carnitine (MNXM1560687; vmhM:nrvnccrn), C31H59NO4, charge 0, SMILES CCCCCCCC/C=C/CCCCCCCCCCCCCC(=O)O[C@H](CC(=O)[O-])C[N+](C)(C)C

The same reaction in each source database:
- VMH NRVNCCRNt: Nervonyl carnitine [cytosol] => Nervonyl carnitine [mitochondrion]
